Increased Kisspeptin levels in anteroventral periventricular nucleus (AVPV)
Key event 1985, AOP-Wiki

Level of organisation: Cellular
Cell type: neuron
Organ: hypothalamus
Component: process neurotransmitter secretion (GO:0007269), object Metastin (CHEBI:80304), action increased
Upstream events: Activation, estrogen receptor alpha
Downstream events: Decreased, Gonadotropins; Increased, secretion of GnRH from hypothalamus
Taxa (evidence): mammals (moderate)
Life stages: Adult, reproductively mature (moderate), Juvenile (moderate)
Sex: Unspecific (high)

Part of:
- Estrogen Receptor Alpha Agonism leads to Impaired Reproduction (AOP 445, as key event)
- Activation, estrogen receptor alpha leads to persistent vaginal cornification via increased kisspeptin release (AOP 623, as key event)
- Activation, estrogen receptor alpha leads to increased uterine weight via earlier proliferation of cells of the uterine lining (AOP 637, as key event)
- Activation, estrogen receptor alpha leads to precocious puberty via increased kisspeptin release (AOP 639, as key event)
- Activation, estrogen receptor alpha leads to decreased fertility via prolonged estrus cycle (AOP 640, as key event)

How it works:
This Key Event represents increased kisspeptin levels measured in the anteroventral periventricular nucleus. Kisspeptin (also known as metastin) is a key signalling neuropeptide hormone in mammals and some other vertebrates. The kisspeptin gene (KISS1) encodes a 145 amino acid prepolypeptide that is converted to 4 active peptides with names based on the number of amino acids (kisspeptin-54, 14, 13, 10); each active peptide is able to activate kisspeptin receptor (GPR54, KISS1R) because of a conserved c-terminal region Arg-Phe-NH2 group (Hu et al. 2018). Positive feedback for kisspeptin hormone production is due to increased levels of estrogen binding to Estrogen Receptor Alpha (ERa) receptors in neurons from the anteroventral periventricular nucleus (AVPV) region of the hypothalamus (Uenoyama et al. 2021).

How it is measured or detected:
Kisspeptin can be measured via immunoassay or Western blotting, with immunoassay the preferred technique. Studies that utilized immunoassay include (Adachi et al. 2007; Clarkson et al. 2008; Wang et al. 2014), and include commercially available ELISA kits (e.g. Abcam ab288589 (human); Assay Genie HUDL01615 (human); LS Bio LS-F8897 (mouse)). Mention of trade names or commercial products does not constitute endorsement or recommendation for use.
Real time PCR can be used to measure kisspeptin transcript abundance, which is an indirect – and only semi-quantitative indicator of kisspeptin hormone levels (studies that utilized this approach include Adachi et al. 2007; Tomikawa et al. 2012; Wang et al. 2014).

Taxonomic applicability:
Life Stage: Adult, reproductively mature, juveniles.
Sex: Applies to both males and females as both sexes require kisspeptin signalling for regulation of various hormone pathways.
Taxonomic: Primarily studied in laboratory rodents and humans. Plausible for most mammals due to conserved hormone pathways regulating hypothalamus-pituitary-gonadal axis processes. For vertebrates, kisspeptins and kisspeptin receptors are absent from bird species; present in mammals and fish (Sivalingam et al. 2022).

References:
Adachi S, Yamada S, Takatsu Y, Matsui H, Kinoshita M, Takase K, Sugiura H, Ohtaki T, Matsumoto H, Uenoyama Y, Tsukamura H, Inoue K, Maeda K. 2007. Involvement of anteroventral periventricular metastin/kisspeptin neurons in estrogen positive feedback action on luteinizing hormone release in female rats. Journal of Reproduction and Development 53(2): 367-378.
Clarkson J, d’Anglemont de Tassigny X, Moreno AS, Colledge WH, Herbison AE. 2008. Kisspeptin–GPR54 signaling is essential for preovulatory gonadotropin-releasing hormone neuron activation and the luteinizing hormone surge. Journal of Neuroscience 28(35): 8691–8697.
Hu KL, Zhao H, Chang HM, Yu Y, Qiao J. 2018. Kisspeptin/Kisspeptin Receptor System in the Ovary. Frontiers in Endocrinology 8: 365.
Sivalingam M, Ogawa S, Trudeau VL, Parhar IS. 2022. Conserved functions of hypothalamic kisspeptin in vertebrates. General and Comparative Endocrinology 317: 113973.
Tomikawa J, Uenoyama Y, Ozawa M, Fukanuma T, Takase K, Goto T, Abe H, Ieda N, Minabe S, Deura C, Inoue N, Sanbo M, Tomita K, Hirabayashi M, Tanaka S, Imamura T, Okamura H, Maeda K, Tsukamura H. 2012. Epigenetic regulation of Kiss1 gene expression mediating estrogen-positive feedback action in the mouse brain. Proceedings of the National Academy of Science 109(20): E1294-E1301.
Uenoyama, Y., Inoue, N., Nakamura, S., and Tsukamura, H. Kisspeptin Neurons and Estrogen–Estrogen Receptor α Signaling: Unraveling the Mystery of Steroid Feedback System Regulating Mammalian Reproduction. 2021. International Journal of Molecular Sciences 22(17): 9229.
Wang X, Chang F, Bai Y, Chen F, Zhang J, Chen L. 2014. Bisphenol A enhances kisspeptin neurons in anteroventral periventricular nucleus of female mice. Journal of Endocrinology 28(35): 201-213.
NOTE: Italics indicate edits from John Frisch January 2026. A full list of updates can be found in the Change Log on the View History page.